Tyrosol (cpd03597) in ModelSEED biochemistry

formula C8H10O2, charge 0, mass 138.0; SMILES OCCc1ccc(O)cc1; InChIKey YCCILVSKPBXVIP-UHFFFAOYSA-N

Synonyms: 2-(4-hydroxyphenyl)ethanol; 4-Hydroxyphenylethanol; 4-tyrosol; p-hydroxyphenylethanol

KEGG C06044; MetaCyc CPD3O-4151

Consumed in:
- NAD + Tyrosol <=> NADH + H+ + 4-Hydroxyphenylacetaldehyde (rxn02996, EC 1.1.1.1, 1.1.1.90)
- D-Glucose + Tyrosol <=> H2O + Salidroside (rxn03444)
- UDP-glucose + Tyrosol <=> UDP + H+ + Salidroside (rxn11646, EC 2.4.1.-)
- Tyrosol + UDP-GLUCOSE <=> UDP + H+ + Salidroside (rxn22830)
- O2 + FADH2 + Tyrosol => H2O + FAD + 3-hydroxytyrosol (rxn44674)